Roles of Wnt/Beta-catenin pathways in mice embryo somitogenesis and left–right axis determination
The physiological role of Wnt pathway in normal development and cancer. Xiang Li, et al. Exp Biol Med (Maywood). 2020 Mar;245(5):411-426. PMC7082880, F4

Roles of Wnt/β-catenin pathways in mice embryo somitogenesis and left–right axis determination. The expression of canonical Wnt3a molecules along the primitive streak upregulates the transcription factor T which sustains mesoderm production. In addition, the canonical Wnt3a pathway initiates the expression of the Notch pathway ligand Dll1 to regulate somitogenesis in the adjacent PSM. The expression of Dll1 in the PSM also mediates Nodal expression at the periphery of the node by activating the Notch signaling pathway. The leftward flow generated by rotating nodal cilia leads to left side Nodal accumulation to eventually enhance Nodal signaling on the left side for left–right body axis determination. (A color version of this figure is available in the online journal.) Source: Figure modified from Barker et al. and Wang et al.LPM: lateral plate mesoderm; PSM: paraxial presomitic mesoderm.

Possible Homo sapiens genes, matched automatically to the figure's text: DLL1, SPON2, NODAL, FOLH1, WNT3A
